Regulon: PhnR2 regulon
Species: Polaromonas sp. JS666
Database: RegPrecise 3
Biological process: Phosphonoacetate utilization; Phosphonate utilization; 2-aminoethylphosphonate utilization
Effector: 2-aminoethylphosphonate
Regulator family: GntR/Others
Regulator locus tag: Bpro_3219, Bpro_4693
Regulog: PhnR2 - Comamonadaceae
Regulator type: Transcription factor
Size: 11 genes in 4 operons
Method: comparative genomics reconstruction; positions are relative to the first gene's start codon

Regulated operons:
- phnR2-phnA-gap. Site: ATTGTTGACATT at -30 (score 4.8). Genes: phnR2 (Bpro_4693): 2-aminoethylphosphonate uptake and metabolism regulator, GntR family; phnA (Bpro_4692): Phosphonoacetate hydrolase (EC 3.11.1.2); gap (Bpro_4691): NADP-dependent glyceraldehyde-3-phosphate dehydrogenase.
- phnS. Site: AATGTCAACAAT at -161 (score 4.8). Genes: phnS (Bpro_4694): 2-aminoethylphosphonate ABC transport system, periplasmic component.
- phnT-phnU-phnW. Site: ATTGTCAACAAT at -148 (score 5.2). Genes: phnT (Bpro_3218): 2-aminoethylphosphonate ABC transporter, ATP-binding protein; phnU (Bpro_3217): 2-aminoethylphosphonate ABC transporter permease component; phnW (Bpro_3216): 2-aminoethylphosphonate--pyruvate aminotransferase (EC 2.6.1.37).
- phnR2-phnA-gap-Bpro_3222. Site: ATTGTTGACAAT at -68 (score 5.2). Genes: phnR2 (Bpro_3219): 2-aminoethylphosphonate uptake and metabolism regulator, GntR family; phnA (Bpro_3220): Phosphonoacetate hydrolase (EC 3.11.1.2); gap (Bpro_3221): NADP-dependent glyceraldehyde-3-phosphate dehydrogenase; Bpro_3222: Alanine dehydrogenase (EC 1.4.1.1).
